MNXR149571: S-adenosyl-L-methionine:dTDP-3-amino-3,4,6-trideoxy-alpha-D-glucopyranose 3-N,N-dimethyltransferase

Reaction: 2 S-adenosyl-L-homocysteine (MNXM1102167) + dTDP-alpha-D-desosamine (MNXM1556) + 2 H(+) (MNXM1) = 2 S-adenosyl-L-methionine (MNXM1363767) + dTDP-3-amino-3,4,6-trideoxy-alpha-D-glucose (MNXM734115)
Mass and charge balanced.
Compounds:
- S-adenosyl-L-homocysteine (MNXM1102167; chebi:57856), C14H20N6O5S, charge 0, SMILES NC1=NC=NC2=C1N=CN2[C@@H]1O[C@H](CSCC[C@H]([NH3+])C(=O)[O-])[C@@H](O)[C@H]1O
- dTDP-alpha-D-desosamine (MNXM1556; chebi:63260), C18H30N3O13P2, charge -1, SMILES CC1=CN([C@H]2C[C@H](O)[C@@H](COP(=O)([O-])OP(=O)([O-])O[C@H]3O[C@H](C)C[C@H]([NH+](C)C)[C@H]3O)O2)C(=O)NC1=O
- H(+) (MNXM1; mnx:PROTON), H, charge 1, SMILES [H+]
- S-adenosyl-L-methionine (MNXM1363767; chebi:59789), C15H23N6O5S, charge 1, SMILES C[S+](CC[C@H]([NH3+])C(=O)[O-])C[C@H]1O[C@@H](N2C=NC3=C2N=CN=C3N)[C@H](O)[C@@H]1O
- dTDP-3-amino-3,4,6-trideoxy-alpha-D-glucose (MNXM734115; chebi:63262), C16H26N3O13P2, charge -1, SMILES CC1=CN([C@H]2C[C@H](O)[C@@H](COP(=O)([O-])OP(=O)([O-])O[C@H]3O[C@H](C)C[C@H]([NH3+])[C@H]3O)O2)C(=O)NC1=O
EC numbers: 2.1.1.234 (dTDP-3-amino-3,4,6-trideoxy-alpha-D-glucopyranose N,N-dimethyltransferase)

The same reaction in each source database:
- KEGG R06427 (S-adenosyl-L-methionine:dTDP-3-amino-3,4,6-trideoxy-alpha-D-glucopyranose 3-N,N-dimethyltransferase): dTDP-3-amino-3,4,6-trideoxy-D-glucose + 2 S-Adenosyl-L-methionine <=> dTDP-D-desosamine + 2 S-Adenosyl-L-homocysteine
- MetaCyc RXN-12767: 2 S-adenosyl-L-methionine + dTDP-3-amino-3,4,6-trideoxy-alpha-D-glucopyranose => 2 S-adenosyl-L-homocysteine + dTDP-D-desosamine + 2 H+
- Rhea 31759: dTDP-3-amino-3,4,6-trideoxy-alpha-D-glucose + 2 S-adenosyl-L-methionine = dTDP-alpha-D-desosamine + 2 S-adenosyl-L-homocysteine + 2 H(+)
- ModelSEED rxn03814 (S-adenosyl-L-methionine:dTDP-3-amino-3,4,6-trideoxy-alpha-D-glucopyranose 3-N,N-dimethyltransferase; R06427): 2 S-Adenosyl-L-methionine + dTDP-3-amino-3,4,6-trideoxy-alpha-D-glucose = 2 S-Adenosyl-homocysteine + 2 H+ + dTDP-alpha-D-desosamine
- ModelSEED rxn23167 (S-adenosyl-L-methionine:dTDP-3-amino-3,4,6-trideoxy-alpha-D-glucopyranose 3-N,N-dimethyltransferase; DesVI; RXN-12767.c; dTDP-3-amino-3,4,6-trideoxy-alpha-D-glucopyranose N,N-dimethyltransferase): 2 S-Adenosyl-L-methionine + dTDP-3-amino-3,4,6-trideoxy-alpha-D-glucopyranose = 2 S-Adenosyl-homocysteine + 2 H+ + dTDP-alpha-D-desosamine
